Spry2 (sprouty RTK signaling antagonist 2)
Mus musculus, PhosphoSitePlus regulatory sites

Protein type: Adaptor/scaffold; Inhibitor; Motility/polarity/chemotaxis
UniProt: Q9QXV8

Modified sites with a known effect (1):
- Y55 phosphorylation: AIRNTNEyTEGPTVV | function: activity, induced; molecular association, regulation; activity, inhibited | protein binding: GRB2 (induced); CBL (induced) | PMID 12402043; 15004239
